Type: protein
Organism: Homo sapiens

Curated causal relations that act on it:
1. CDK2 (Cyclin-dependent kinase 2) up-regulates [this protein] by phosphorylation at Ser76 (VQDTSGTsPVHDAAR), Thr141 (RRDARGLtPLELALQ).
  Evidence (PMID 22558186; Homo sapiens): Cdk2 and pka were found to participate in p19ink4d phosphorylation process and that they would mediate serine 76 and threonine 141 modifications respectively. Nuclear translocation of p19ink4d induced by dna damage was shown to be dependent on serine 76 phosphorylation.
  Evidence (PMID 22558186; Homo sapiens): Cdk2 and pka were found to participate in p19ink4d phosphorylation process and that they would mediate serine 76 and threonine 141 modifications respectively.we propose a sequential phosphorylation model for p19 in which modification at s76 would enable a second phosphorylation event at t141. The phosphorylation-induced structural changes could have functional implicancies for p19 in the dna damage response
2. PRKCA (Protein kinase C alpha type) up-regulates [this protein] by phosphorylation at Ser76 (VQDTSGTsPVHDAAR), Thr141 (RRDARGLtPLELALQ).
  Evidence (PMID 22558186; Homo sapiens): Cdk2 and pka were found to participate in p19ink4d phosphorylation process and that they would mediate serine 76 and threonine 141 modifications respectively. Nuclear translocation of p19ink4d induced by dna damage was shown to be dependent on serine 76 phosphorylation.
  Evidence (PMID 22558186; Homo sapiens): Cdk2 and pka were found to participate in p19ink4d phosphorylation process and that they would mediate serine 76 and threonine 141 modifications respectively.we propose a sequential phosphorylation model for p19 in which modification at s76 would enable a second phosphorylation event at t141. The phosphorylation-induced structural changes could have functional implicancies for p19 in the dna damage response
3. FOXO (protein family: FOXO6, FOXO3, FOXO4, FOXO1) increases the expression of [this protein] by transcriptional regulation (indirect).
  Evidence (PMID 17873901; Homo sapiens): Foxo1a strongly activated p15ink4b transcription and p19ink4d transcription, while foxo3a showed higher p19ink4d transcription activity than p15ink4b transcription activity
4. FOXO1 (Forkhead box protein O1) increases the expression of [this protein] by transcriptional regulation (indirect).
  Evidence (PMID 17873901; Homo sapiens): Foxo1a strongly activated p15ink4b transcription and p19ink4d transcription, while foxo3a showed higher p19ink4d transcription activity than p15ink4b transcription activity
5. DNMT3A (DNA (cytosine-5)-methyltransferase 3A) represses the expression of [this protein] by transcriptional regulation (indirect).
  Evidence (PMID 26350239; Homo sapiens): Quantitative real-time PCR (qPCR) was used to investigate the effect of DNMT3A on p18INK4C expression, along with the other INK4 members, including p15INK4B, p16INK4A and p19INK4D. The results showed that the depletion of DNMT3A increased the transcriptional levels of the four members of the INK4 family

Regulated entity: CDKN2D
Identifier: P55273
Protein name: Cyclin-dependent kinase 4 inhibitor D